SynGO synapse annotation of Abi3
Organism: Rattus norvegicus
Type: Gene Ontology causal activity model
Rationale: Figure 2,3: Overexpression of NESH alters dendritic spine morphology. NESH knockdown causes abnormal morphological changes in dendritic spines. Figure 4: Overexpression of NESH prevents synapse formation in hippocampal neurons. Figure 5: NESH knockdown reduces synapse formation and affects the postsynaptic apparatus. Figure 6: NESH interacts directly with filamentous actin via its N-terminal region, but not with monomeric actin. Figure 7: Overexpression of NESH N-term inhibits spine maturation and synapse formation. Figure 8: NESH is involved in actin cytoskeleton rearrangement.. Experimental description: M&M: "For primary neuronal cultures, hippocampal neurons were dissected from E18-E19 Sprague-Dawley rat embryos," antibody: "To generate anti-NESH antibody, a cDNA corresponding to the C-terminal region of NESH (amino acids 204-367) was amplified by PCR and subcloned into pGEX4T-1 vector for GST fusion protein expression."

Annotated activities:
1. activity of Abi3 [RNAi, cell fractionation, cell-based assay, confocal microscopy, direct assay, immunodetection assay, over expression analysis, qualitative western immunoblotting: PMID 22485184]
   part of: modification of postsynaptic actin cytoskeleton (occurs in glutamatergic synapse (part of hippocampal formation)) [PMID 22485184]

Gene products: Abi3